RPL23 (ribosomal protein L23)
Signalling relations curated in SPIKE. Organism: Homo sapiens.

Member of: Ribosomal proteins (family); 60S ribosomal complex (complex)
Interacts with: RELA (Y2H) [PMID 14743216, 17145710]; TAB2 (Y2H) [PMID 14743216, 17145710]; MAP3K3 (Y2H) [PMID 14743216, 17145710]; MDM2 (IP) [PMID 17110929]; GRB2 (Y2H) [PMID 17145710]; RIPK3 (Y2H) [PMID 14743216, 17145710]; RIPK1 (Y2H) [PMID 14743216, 17145710]; IKBKG (Y2H) [PMID 14743216, 17145710]; TRAF2 (Y2H) [PMID 14743216, 17145710]; TNFRSF1A (Y2H) [PMID 14743216, 17145710]; TNFRSF1B (Y2H) [PMID 14743216, 17145710]; BCCIP (IP) [PMID 16189514]; MAP3K14 (Y2H) [PMID 14743216, 17145710]; PDLIM5 (IP) [PMID 16713569]; CDC42 (Y2H) [PMID 20936779]; NFKBIA (Y2H) [PMID 17145710]